Organism: Homo sapiens

Receptors in cell-cell communication lists:
DDR1 (Epithelial discoidin domain-containing receptor 1): listed by Cellinker (via LIANA), NicheNet v2

Ligand: MMP15
Protein name: Matrix metalloproteinase-15